Pathway or functional system: Aminoacyl-tRNA synthetases
Species: Bacteria and Archaea
Database: COG database 2024

Orthologous groups:
- AlaS: Alanyl-tRNA synthetase (COG0013; category translation, ribosomal structure and biogenesis; PDB 2ZZE)
- PheS: Phenylalanyl-tRNA synthetase alpha subunit (COG0016; category translation, ribosomal structure and biogenesis; PDB 3L4G)
- AsnS: Aspartyl/asparaginyl-tRNA synthetase (COG0017; category translation, ribosomal structure and biogenesis; PDB 3KFU)
- ArgS: Arginyl-tRNA synthetase (COG0018; category translation, ribosomal structure and biogenesis; PMID 2668891; PDB 1BS2)
- IleS: Isoleucyl-tRNA synthetase (COG0060; category translation, ribosomal structure and biogenesis; PDB 1FFY)
- GatB: Asp-tRNAAsn/Glu-tRNAGln amidotransferase B subunit (COG0064; category translation, ribosomal structure and biogenesis; PDB 3H0M)
- PheT: Phenylalanyl-tRNA synthetase beta subunit (COG0072; category translation, ribosomal structure and biogenesis; PDB 3L4G)
- HisS: Histidyl-tRNA synthetase (COG0124; category translation, ribosomal structure and biogenesis; PDB 1KMM)
- MetG: Methionyl-tRNA synthetase (COG0143; category translation, ribosomal structure and biogenesis; PDB 1A8H)
- GatA: Asp-tRNAAsn/Glu-tRNAGln amidotransferase A subunit or related amidase (COG0154; category translation, ribosomal structure and biogenesis; PDB 3H0L)
- TyrS: Tyrosyl-tRNA synthetase (COG0162; category translation, ribosomal structure and biogenesis; PDB 4OUD)
- SerS: Seryl-tRNA synthetase (COG0172; category translation, ribosomal structure and biogenesis; PDB 1SER)
- AspS: Aspartyl-tRNA synthetase (COG0173; category translation, ribosomal structure and biogenesis; PDB 1C0A)
- TrpS: Tryptophanyl-tRNA synthetase (COG0180; category translation, ribosomal structure and biogenesis; PDB 3N9I)
- CysS: Cysteinyl-tRNA synthetase (COG0215; category translation, ribosomal structure and biogenesis; PDB 1LI5)
- GRS1: Glycyl-tRNA synthetase, class II (COG0423; category translation, ribosomal structure and biogenesis; PDB 2PME)
- ThrS: Threonyl-tRNA synthetase (COG0441; category translation, ribosomal structure and biogenesis; PDB 1NYQ)
- ProS: Prolyl-tRNA synthetase (COG0442; category translation, ribosomal structure and biogenesis; PDB 5XIF)
- LeuS: Leucyl-tRNA synthetase (COG0495; category translation, ribosomal structure and biogenesis; PDB 6LPF)
- ValS: Valyl-tRNA synthetase (COG0525; category translation, ribosomal structure and biogenesis; PDB 1GAX)
- GatC: Asp-tRNAAsn/Glu-tRNAGln amidotransferase C subunit (COG0721; category translation, ribosomal structure and biogenesis; PDB 3H0L)
- GlyS: Glycyl-tRNA synthetase, beta subunit (COG0751; category translation, ribosomal structure and biogenesis; PDB 7YSE_C)
- GlyQ: Glycyl-tRNA synthetase, alpha subunit (COG0752; category translation, ribosomal structure and biogenesis; PDB 1J5W)
- LysU: Lysyl-tRNA synthetase, class II (COG1190; category translation, ribosomal structure and biogenesis; PDB 1BBU)
- LysS: Lysyl-tRNA synthetase, class I (COG1384; category translation, ribosomal structure and biogenesis; PDB 1IRX)
- SepRS: O-phosphoseryl-tRNA(Cys) synthetase (COG2024; category translation, ribosomal structure and biogenesis; PDB 2DU7)
